Pathway figure: Protein farnesylation is upregulated in Alzheimer’s human brains and neuron-specific suppression of farnesyltransferase mitigates pathogenic processes in Alzheimer’s model mice
Paper: Protein farnesylation is upregulated in Alzheimer’s human brains and neuron-specific suppression of farnesyltransferase mitigates pathogenic processes in Alzheimer’s model mice. Angela Jeong, et al. Acta Neuropathol Commun. 2021;9:129. PMC8314463, F1
Candidate Homo sapiens genes, from OCR of the figure and alias matching: HMGCR, KLHL27, RHEB, RHO
Candidate Mus musculus genes, from OCR of the figure and alias matching: Hmgcr, Ipp, ras, Rheb, Rho

Caption: The mevalonate/isoprenoid and protein prenylation pathways. Farnesyl pyrophosphate (FPP) is derived from mevalonate, serving as the branching point for the non-steroid isoprenoid pathway and the sterol synthesis pathway. FPP and geranylgeranyl pyrophosphate (GGPP) are used for protein farnesylation and geranylgeranylation (collectively called protein prenylation) by the catalytic actions of farnesyltransferase (FT) and geranylgeranyl transferases (GGTs), respectively. HMG-CoA: 3-Hydroxy-3-methylglutaryl-CoA, HMGCR: Hydroxymethylglutaryl-CoA reductase, GPPS: Geranyl pyrophosphate synthase, FPPS: Farnesyl pyrophosphate synthase, GGPPS: Geranylgeranyl pyrophosphate synthase, FT: Farnesyltransferase, GGT: Geranylgeranyltransferase-1/2
